Regulon: IscR regulon
Organism: Xylella fastidiosa 9a5c
Source: RegPrecise 3
Regulator type: Transcription factor
Regulation mode: activator (repressor)
Size: 5 genes in 1 operons
Method: comparative genomics reconstruction; positions are relative to the first gene's start codon
Biological process: Iron-sulfur cluster biogenesis
Effector: Iron-sulfur cluster redox state
Regulator family: Rrf2
Regulator locus tag: XF1477
Regulog: IscR - Xanthomonadales

Regulated operons:
- iscR-sufB-sufC-sufD-sufS. Site: AAAGCGTACAATTTCTGTCCGCTTT at -45 (score 8.3). Genes: iscR (XF1477): Iron-sulfur cluster regulator IscR; sufB (XF1476): Iron-sulfur cluster assembly protein SufB; sufC (XF1475): Iron-sulfur cluster assembly ATPase protein SufC; sufD (XF1474): Iron-sulfur cluster assembly protein SufD; sufS (XF1473): Cysteine desulfurase (EC 2.8.1.7), SufS subfamily.
